EC 2.5.1.93: 4-hydroxybenzoate geranyltransferase

Other names: 4HB geranyltransferase; PHB geranyltransferase; p-hydroxybenzoate geranyltransferase
Class: Transferases (EC 2.-.-.-) > Transferring alkyl or aryl groups, other than methyl groups (EC 2.5.-.-) > Transferring alkyl or aryl groups, other than methyl groups (EC 2.5.1.-)
Reaction catalysed:
- 4-hydroxybenzoate + (2E)-geranyl diphosphate = 3-geranyl-4-hydroxybenzoate + diphosphate
Rhea reactions: 4-hydroxybenzoate + (2E)-geranyl diphosphate = 3-geranyl-4-hydroxybenzoate + diphosphate (RHEA:27854)
Comments:
- The enzyme is involved in shikonin biosynthesis.
- It has a strict substrate specificity for geranyl diphosphate.
Cofactors recorded on its proteins: Mg(2+) (2)

Swiss-Prot proteins (2 in 1 organisms):
- Lithospermum erythrorhizon (Purple gromwell) (Lithospermum officinale var. erythrorhizon): PGT-1 (Q8W405), PGT-2 (Q8W404)
